# ORM1
Organism: Homo sapiens
Protein name: Alpha-1-acid glycoprotein 1

Receptors in cell-cell communication lists:
CCR5 (C-C chemokine receptor type 5): listed by CellTalkDB, Cellinker (via LIANA), ConnectomeDB2025, LIANA consensus, LRdb, NicheNet v2, OmniPath ligrecextra, Ramilowski 2015, connectomeDB2020, iTALK; secreted ligand; literature supported; PMID 11336643